Organism: Homo sapiens

Regulation collected from pathway and interaction resources:
1. PHKG1 (Phosphorylase b kinase gamma catalytic chain, skeletal muscle/heart isoform) acts on [this gene product] [HPRD, PhosphoPoint; PMID 2365696]
2. AR (Androgen receptor) regulates transcription of [this gene product] [HTRIdb; PMID 20610535]

Intercellular roles and location: receptor, secreted

Target: CTRC
Identifier: Q99895
Protein name: Chymotrypsin-C